Curated lipid reactions of one Homo sapiens enzyme (SwissLipids):

- ATP + 1-octadecanoyl-2-(9Z,12Z-octadecadienoyl)-sn-glycerol => 1-octadecanoyl-2-(9Z,12Z-octadecadienoyl)-sn-glycero-3-phosphate + ADP + H+ [RHEA:40340]

This is DGKB (Diacylglycerol kinase beta, Q9Y6T7, 1), Homo sapiens.